ZDB-PUB-180922-8 hdac8 Drer
Organism: Danio rerio
Type: Gene Ontology causal activity model
Gene products: hdac8

Activities:
1. activity of hdac8 [PMID 30239720]
   is causally upstream of or within neuron cellular homeostasis [PMID 30239720]
2. activity of hdac8 [PMID 30239720]
   is causally upstream of or within central nervous system development [PMID 30239720]